D-4-hydroxyphenylglycine-L-seryl-L 4-hydroxyphenylglycine (cpd34651) in ModelSEED biochemistry

formula C19H20N3O7, charge -1, mass 403.391; SMILES N[C@@H](C(=O)N[C@@H](CO)C(=O)N[C@H](C(=O)[O-])c1ccc(O)cc1)c1ccc(O)cc1; InChIKey ZYPJZNYMRGJBEP-XHSDSOJGSA-M

Synonyms: D-pHPG-L-Ser-L-pHPG

MetaCyc CPD-19203

Formed in:
- H2O + L-4-hydroxyphenylglycine-L-arginyl-D-4-hydroxyphenylglycine-L-seryl-L 4-hydroxyphenylglycine <=> D-4-hydroxyphenylglycine-L-seryl-L 4-hydroxyphenylglycine + L-4-hydroxyphenylglycine-L-arginine (rxn40847, EC 3.4.21.4)
Consumed in:
- D-4-hydroxyphenylglycine-L-seryl-L 4-hydroxyphenylglycine <=> H2O + Nocardicin G (rxn42647)